MNXR135330: UDP-N-acetyl-beta-D-mannosaminouronate:lipopolysaccharide N-acetyl-beta-D-mannosaminouronoyltransferase

Reaction: UDP (MNXM1102128) + N-acetyl-beta-D-mannosaminouronosyl-(1->4)-lipopolysaccharide (MNXM63461) = UDP-N-acetyl-alpha-D-mannosaminouronate (MNXM1105744) + LPS (MNXM738758)
Not balanced or not checked.
Compounds:
- UDP (MNXM1102128; chebi:58223), C9H11N2O12P2, charge -3, SMILES O=C1C=CN([C@@H]2O[C@H](COP(=O)([O-])OP(=O)([O-])[O-])[C@@H](O)[C@H]2O)C(=O)N1
- N-acetyl-beta-D-mannosaminouronosyl-(1->4)-lipopolysaccharide (MNXM63461; chebi:17940)
- UDP-N-acetyl-alpha-D-mannosaminouronate (MNXM1105744; chebi:70731), C17H22N3O18P2, charge -3, SMILES CC(=O)N[C@@H]1[C@@H](OP(=O)([O-])OP(=O)([O-])OC[C@H]2O[C@@H](N3C=CC(=O)NC3=O)[C@H](O)[C@@H]2O)O[C@H](C(=O)[O-])[C@@H](O)[C@@H]1O
- LPS (MNXM738758; seedM:cpd11649)
EC numbers: 2.4.1.180 (lipopolysaccharide N-acetylmannosaminouronosyltransferase)

The same reaction in each source database:
- ModelSEED rxn06705 (UDP-N-acetyl-beta-D-mannosaminouronate:lipopolysaccharide N-acetyl-beta-D-mannosaminouronoyltransferase; N-acetyl-beta-D-mannosaminouronoyltransferase; R04477; UDP-N-acetyl-beta-D-mannosaminouronate:lipopolysaccharide): UDP-N-acetyl-beta-D-mannosaminouronate + LPS = UDP + N-Acetyl-beta-D-mannosaminouronosyl-1,4-lipopolysaccharide
